ODE metabolite update (SBML model, repository matthiaskoenig/sbmlutils)

Diauxic Growth Model
Description
Dynamic Flux Balance Analysis of Diauxic Growth in Escherichia coli
The key variables in the mathematical model of the metabolic network are the glucose concentration (Glcxt), the acetate concentration (Ac), the biomass concentration (X), and the oxygen concentration (O2) in the gas phase.
This file has been produced by Matthias Koenig.
Copyright © 2017 Matthias Koenig
Redistribution and use of any part of this model, with or without modification, are permitted provided that the following conditions are met:
Redistributions of this SBML file must retain the above copyright notice, this list of conditions and the following disclaimer.
Redistributions in a different form must reproduce the above copyright notice, this list of conditions and the following disclaimer in the documentation and/or other materials provided with the distribution.

Compartments: bioreactor (size 1)

Species
- glucose: symbol Glcxt; initial 10.8
- acetate: symbol Ac; initial 0.4
- oxygen: symbol O2; initial 0.21
- biomass: symbol X; initial 0.001

Reactions
1. update_Glcxt: glucose => (nothing)
   rate = -EX_Glcxt
2. update_Ac: acetate => (nothing)
   rate = -EX_Ac
3. update_O2: oxygen => (nothing)
   rate = -EX_O2
4. update_X: biomass => (nothing)
   rate = -EX_X

Parameters
EX_Ac (Ac exchange (FBA flux)) = 1 10^-3 mole 3600*second^-1; EX_Glcxt (Glcxt exchange (FBA flux)) = 1 10^-3 mole 3600*second^-1; EX_O2 (O2 exchange (FBA flux)) = 1 10^-3 mole 3600*second^-1; EX_X (X exchange (FBA flux)) = 1 10^-3 mole 3600*second^-1